Organisms with evidence: Petunia x hybrida, Eustoma grandiflorum, Catharanthus roseus
Source: PlantCyc 17.0

Reaction steps:
1. (+)-dihydrokaempferol + a reduced [NADPH-hemoprotein reductase] + dioxygen => (+)-taxifolin + an oxidized [NADPH-hemoprotein reductase] + H2O + H+ (EC 1.14.14.82)
   enzyme: (+)-dihydrokaempferol 3'-hydroxylase [Catharanthus roseus], encoded by AJ011862; evidence: PMID 10476065. Note: The cDNA encoding flavonoid 3',5'-hydroxylase (F3'5'H) in Catharanthus roseus has been isolated and its molecular function determined by recombinant expression in Escherichia coli. The enzyme is a cytochrome P450 monooxygenase (CYP75A8) and was able to convert naringenin into both eriodictyol (3'-hydroxylation) and pentahydroxyflavanone (3'5'-hydroxylation). A detailed kinetic analysis indicated that eriodictyol was not further 5'-hydroxylated to form pentahydroxyflavanone until the supply of naringenin to produce eriodictyol was depleted. The best substrate was found to be naringenin (Km = 7 uM). The enzyme also 3',5'-hydroxylated with descending efficiency other 4'hydroxylated compounds such as apigenin, kaempferol, and dihydrokaempferol and the 3',4'-hydroxylated compounds luteolin, quercetin and dihydroquercetin. The enzyme has been located to the internal phloem of flower buds indicating that it is not attached to a multienzyme complex containing chalcone synthase which has been found in the upper epidermis of petals.
   enzyme: flavonoid 3'-hydroxylase [Zea mays], encoded by Zm00001d017077; evidence: PMID 21385724. Note: This protein is associated with the pr1 locus.
   enzyme: flavonoid 3'-monooxygenase, encoded by POPTR_0006s03180.1; evidence: PMID 18316744, 22160716. Note: Please note that this protein was characterized from the hybrid Populus alba x Populus grandidentata (Taxonomy ID: 228933). p-Coumaroyl-CoA 3-hydroxylase (C3H) is a cytochrome P450-dependent monooxygenase that catalyzes the 3'-hydroxylation of p-coumaroyl shikimate and p-coumaroyl quinate. RNA interference mediated suppression of C3H expression leaded to a significant decrease in total lignin content and shift in lignin monomer composition, favoring the generation of p-hydroxyphenyl units at the expense of guaiacyl units while the proportion of syringyl moieties remained constant. Suppression of C3H also resulted in the accumulation of substantial pools of 1-O-p-coumaroyl-beta-d-glucoside and other phenylpropanoid glycosides, and p-coumaroyl shikimate. These results support the involvement of C3H in the lignin biosynthetic pathway, in particular of C3H3. In addition, Chen et al. showed that C3H3 forms membrane protein complexes with C4H1 and C4H2, and that these proteins were related to the convertion of p-coumaric acid to caffeic acid and p-coumaroyl shikimic acid to caffeoyl shikimic acid. Cinnamic acid 4-hydroxylation was also mediated by the same protein complexes. These results indicated that these membrane protein complexes are involved in monolignol biosynthesis.
   enzyme: flavonoid 3'-hydroxylase [Petunia x hybrida], encoded by Ht1; evidence: PMID 10504566. Note: A cDNA was isolated encoding the flavonoid 3'-hydroxylase (F3'H) which is a cytochrome P450-dependent monoxygenase of the CYP75B2 family that catalyzes the hydroxylation of both naringenin to eriodictyol and dihydrokaempferol to dihydroquercetin. The molecular function of the enzyme was confirmed by complementing a Petunia mutant being homozygous recessive for the Ht1 locus encoding the flavonoid 3'-hydroxylase. The recombinant protein obtained from yeast expressed F3'H activity converting naringenin to eriodictyol. From the two genetic loci in Petunia (Ht1, Ht2) encoding a flavonoid 3'-hydroxylase Ht1 is expressed in all parts of the corolla whereas Ht2 is restrictively expressed in the corolla tube and only when Ht1 is recessive.
   enzyme: flavonoid 3-hydroxylase [Arabidopsis thaliana], encoded by CYP75B1 (AT5G07990); evidence: PMID 11030432. Note: TargetP location: * The gene encoding the flavonoid 3'-hydroxylase in Arabidopsis thaliana was isolated and its molecular function verfied by recombinant expression in yeast. The enzyme converted both naringenin and dihydrokaempferol into the corresponding 3',4'-hydroxylated products, i.e. eriodictyol and dihydroquercetin respectively. The enzyme has been characterized as a cytochrome P450-dependent monooxygenase and was highly expressed in senescing leaves, flowers and siliques
2. (+)-taxifolin + dioxygen + a reduced [NADPH-hemoprotein reductase] => (+)-dihydromyricetin + an oxidized [NADPH-hemoprotein reductase] + H2O (EC 1.14.13)
   enzyme: (+)-taxifolin 5'-hydroxylase [Catharanthus roseus], encoded by AJ011862; evidence: PMID 10476065. Note: The cDNA encoding flavonoid 3',5'-hydroxylase (F3'5'H) in Catharanthus roseus has been isolated and its molecular function determined by recombinant expression in Escherichia coli. The enzyme is a cytochrome P450 monooxygenase (CYP75A8) and was able to convert naringenin into both eriodictyol (3'-hydroxylation) and pentahydroxyflavanone (3'5'-hydroxylation). A detailed kinetic analysis indicated that eriodictyol was not further 5'-hydroxylated to form pentahydroxyflavanone until the supply of naringenin to produce eriodictyol was depleted. The best substrate was found to be naringenin (Km = 7 uM). The enzyme also 3',5'-hydroxylated with descending efficiency other 4'hydroxylated compounds such as apigenin, kaempferol, and dihydrokaempferol and the 3',4'-hydroxylated compounds luteolin, quercetin and dihydroquercetin. The enzyme has been located to the internal phloem of flower buds indicating that it is not attached to a multienzyme complex containing chalcone synthase which has been found in the upper epidermis of petals.
3. (+)-dihydromyricetin + 2-oxoglutarate + dioxygen => myricetin + succinate + CO2 + H2O (EC 1.14.20.6)
   no enzyme is linked to this step in the database
4. S-adenosyl-L-methionine + myricetin => H+ + laricitrin + S-adenosyl-L-homocysteine (EC 2.1.1.267)
   enzyme: myricetin 3'-O-methyltransferase [Mesembryanthemum crystallinum], encoded by G-27147; activated by Zn2+, Mg2+, Ca2+, Co2+; inhibited by Cu2+; evidence: PMID 12941960, 18342334. Note: The cDNA encoding for a cation (Mg2+) dependent phenylpropanoid and flavonoid O-methyltransferase (PFOMT) was identified by screening a cDNA library generated from irradiated leaves of Mesembryanthemum crystallinum using the caffeoyl-CoA OMT (CCoAOMT) from Stellaria longipes as probe. The gene was recombinant expressed in E. coli, partially purified and catalytic properties of the enzyme determined. Both partially purified native PFOMT and partially purified heterologous PFOMT were functional characterized and confirmed the promiscuous nature of the enzyme(s) with regard to substrate specificity which distinguishes PFOMT from the other members of the more substrate specific class I OMT's. It could be demonstrated that the recombinant PFOMT catalyzed single as well as dual O-methylation(s) with alternating regio-specificity in dependence on the substrates. However, PFOMT catalyzed O-methylation was restricted to the meta-position of aromatic vicinal dihydroxy groups. PFOMT catalyzed the single O-methylation of the flavonoid quercetin to yield isorhamnetin as well as the phenylpropanoids trans-caffeate, 1-O-caffeoyl-β-D-glucose and caffeoyl-CoA to form ferulate, 1-O-feruloyl-β-D-glucose and feruloyl-CoA, respectively. Especially the O-methylation of 1-O-caffeoyl-β-D-glucose is very unique and had not yet been reported. Furthermore, PFOMT catalyzed dual sequential O-methylations of the flavonoids quercetagetin, myricetin and gossypetin generating quercetagetin 3',6-dimethyl ether, syringetin and gossypetin 3',8-dimethyl ether via corresponding monomethylated intermediates which is also a unique feature of the PFOMT compared to other class I OMT's. The PFOMT has been suggested to form a subclade within the class I OMT's based on its broad substrate acceptance and phylogenetic analysis. Using site-directed mutagenesis, in silico docking experiments and crystalized PFOMT the reason behind the broad substrate range catalyzed by the dimeric PFOMT was found to lay in the structure of the N-terminus and a variable loop near the C-terminus. Only small changes in these two regions transformed the broad substrate specificity of the PFOMT into the narrow substrate specificity of a CCoAOMT.
   enzyme: myricetin 3'-O-methyltransferase [Oryza sativa], encoded by ROMT-9 (Os08g0157500); evidence: PMID 8651913, 16412485, 26082402, 17943312. Note: The ROMT-9 gene of rice was the second rice O-methyltransferase (OMT)-encoding gene to be characterized, after the NOMT gene, which encodes EC 2.1.1.232, naringenin 7-O-methyltransferase and participates in sakuranetin biosynthesis. The ROMT-9 gene was one of 19 genes containing a class 2 OMT domain found in the rice genome. It has the same binding site as EC 2.1.1.68, caffeate O-methyltransferase from Medicago sativa except for one amino-acid difference, an L-valine instead of an L-isoleucine. The gene was expressed in root, stem and leaf tissue. The gene was amplified from cDNA with a His6 tag and expressed in Escherichia coli, and the recombinant protein was purified to near homogeneity. Incubation of the purified protein with several substrates showed that it methylated 3'-hydroxylated flavonoids, including the flavanols (-)-catechin, myricetin and (+)-taxifolin, the flavanone (2S)-eriodictyol, and the flavones quercetin and luteolin, but not on flavonoids that lacked a 3'-OH group. Analysis of the products confirmed that they were methylated on the 3'-OH group. Kinetic analysis determined that the enzyme prefers flavonol or flavone to flavanone substrates. The enzyme was also unable to act on tamarixetin, (a quercetin derivative with a 4' methoxy group), but could act on rhamnetin (a quercetin derivative with a 7-methoxy group). In that study it was reported that the enzyme could transfer only one methyl group to myricetin (which also contains a 5'-OH group) and could not produce further methylation in other positions ad thus the enzyme was defined as a flavonoid 3'-O-methyltransferase. A subsequent study determined that ROMT-9 participates in tricin biosynthesis in rice. A rice T-DNA insertion mutant for ROMT-9 showed 46% reduction in tricin accumulation compared with the wild-type, while luteolin and selgin were increased by 6 and 9.5 times, respectively. Interestingly, incubation of the purified methyltransferase with selgin resulted in its conversion to tricin, suggesting that ROMT-9 also has 5'-hydroxylase activity, contradictory to the previous report. However, it is possible that other methyltransferases are responsible for the 5'-hydroxylation reaction, as both ROMT-15 and -ROMT-17were reported to hydroxylate myricetin and tricetin on both the 3' and the 5' hydroxyl groups. EC 2.1.1.267, flavonoid 3′,5′-methyltransferase
   enzyme: myricetin O-methyltransferase [Catharanthus roseus], encoded by CrOMT2; evidence: PMID 12482447. Note: The enzyme catalyzing the 3'- and 5'-methylation of the B-ring in myricetin to form syringetin via laricitrin has been isolated from cell suspension cultures of Catharanthus roseus. The molecular function was confirmed through recombinant expression of the enzyme in E. coli. The enzyme, i.e. myricetin O-methyltransferase catalyzed two successive O-methylations of the same substrate, which is not commonly found among methyltransferases. Beside myricetin its dihydro-derivative dihydromyricetin was also accepted as substrate and successively O-methylated at the 3'-and 5'-position.
   enzyme: myricetin 3'-O-methyltransferase [Oryza sativa], encoded by ROMT-15; evidence: PMID 16412485, 17943312. Note: The ROMT-15 gene was one of 19 genes an O-methyltransferase (OMT) domain found in the rice genome. It was one of only two class I OMTs, which resemble EC 2.1.1.104, caffeoyl-CoA O-methyltransferase. Real-time PCR showed that the gene was expressed in stem and roots more than in other tissues. The gene was later cloned with as a glutathione S-transferase (GST) tag and expressed in Escherichia coli, and the recombinant protein was purified. Assays with potential substrates showed that the enzyme was active with both trans-caffeoyl-CoA and flavonoids. had the highest activity with 7,8-dihydroxyflavone, followed by myricetin, trans-caffeoyl-CoA, luteolin, tricetin, and 5-hydroxyferulate. The enzyme could not utilize the flavanones (2S)-naringenin, (+)-taxifolin and (2S)-eriodictyol, the flavone apigenin, and the flavonol kaempferol, suggesting that 2,3-double bond and hydroxyl groups at positions 3' and 4' are both required for catalytic activity. When acting on most flavonoids, the enzyme catalyzed a 3'-hydroxylation. However, after acting on tricetin and on myricetin, forming selgin and laricitrin, respectively, the enzyme catalyzed the 5'-hydroxylation of the prduct, forming tricin and syringetin, respectively. This activity is known as EC 2.1.1.175, tricin synthase. Unlike the wheat enzyme EC 2.1.1.169, tricetin 3′,4′,5′-O-trimethyltransferase, the enzyme did not catalyze a third hydroxylation reaction on tricin. The activity of the enzyme is metal-dependent, and Mg2+ is the best cation for catalytic activity, followed by Co2+ and Mn2+.
   enzyme: myricetin 3'-O-methyltransferase [Solanum habrochaites], encoded by MOMT1; evidence: PMID 21343428. Note: Utilizing a bioinformatics approach by screening a trichome EST library from secreting and storage glands of Solanum habrochaites a flavonol 3'/5'-methyltransferase (MOMT1) was identified and biochemically characterized. The cDNA encoding the flavonol 3'/5'-methyltransferase was expressed in Escherichia coli, purified to near homogeneity and its catalytic data obtained in assays with a collection of non-methylated and partially methylated flavonols. MOMT1 was able to methylate the 3'-position of myricetin to form laricitrin and further methylate the 5'-position of laricitrin yielding syringetin. In addition MOMT1 from Solanum habrochaites catalyzed the 3'-position of quercetin forming isorhamnetin, 3-O-methylquercetin to generate 3,3'-dimethylquercetin and rhamnetin yielding 7,3'-dimethylquercetin. However, MOMT1 did not methylate kaempferol or derivatives thereof confirming the classification as 3'/5'-methyltransferase. The flavonol 3'/5'-methyltransferase was active without Mg2+ or Mn2+. MOMT1 was only found in trichomes of Solanum habrochaites and was 3 to 12 fold higher expressed in secreting glands (type 1/4 glands) than in storage glands (type 6 glands).
   enzyme: myricetin 3'-O-methyltransferase [Arabidopsis thaliana], encoded by OMT1 (AT5G54160); evidence: PMID 10700397, 12777055. Note: This enzyme has been shown to act as a 3'-O-methyltransferase on a variety of substrates, based both on in vitro assays and mutant phenotypes. The substrates characterized to date are quercetin [PMID 10700397, 12777055], myricetin, and caffeic acid, 5-OH-ferulic acid, 5-OH-coniferaldehyde, and 5-OH-coniferyl alcohol. Another papers identifies the enzyme as a flavonol 3'-methyltransferase.
5. S-adenosyl-L-methionine + laricitrin => syringetin + S-adenosyl-L-homocysteine + H+ (EC 2.1.1.267)
   enzyme: laricitrin 5'-O-methyltransferase [Mesembryanthemum crystallinum], encoded by G-27147; activated by Co2+, Ca2+, Zn2+, Mg2+; inhibited by Cu2+; evidence: PMID 12941960, 18342334. Note: The cDNA encoding for a cation (Mg2+) dependent phenylpropanoid and flavonoid O-methyltransferase (PFOMT) was identified by screening a cDNA library generated from irradiated leaves of Mesembryanthemum crystallinum using the caffeoyl-CoA OMT (CCoAOMT) from Stellaria longipes as probe. The gene was recombinant expressed in E. coli, partially purified and catalytic properties of the enzyme determined. Both partially purified native PFOMT and partially purified heterologous PFOMT were functional characterized and confirmed the promiscuous nature of the enzyme(s) with regard to substrate specificity which distinguishes PFOMT from the other members of the more substrate specific class I OMT's. It could be demonstrated that the recombinant PFOMT catalyzed single as well as dual O-methylation(s) with alternating regio-specificity in dependence on the substrates. However, PFOMT catalyzed O-methylation was restricted to the meta-position of aromatic vicinal dihydroxy groups. PFOMT catalyzed the single O-methylation of the flavonoid quercetin to yield isorhamnetin as well as the phenylpropanoids trans-caffeate, 1-O-caffeoyl-β-D-glucose and caffeoyl-CoA to form ferulate, 1-O-feruloyl-β-D-glucose and feruloyl-CoA, respectively. Especially the O-methylation of 1-O-caffeoyl-β-D-glucose is very unique and had not yet been reported. Furthermore, PFOMT catalyzed dual sequential O-methylations of the flavonoids quercetagetin, myricetin and gossypetin generating quercetagetin 3',6-dimethyl ether, syringetin and gossypetin 3',8-dimethyl ether via corresponding monomethylated intermediates which is also a unique feature of the PFOMT compared to other class I OMT's. The PFOMT has been suggested to form a subclade within the class I OMT's based on its broad substrate acceptance and phylogenetic analysis. Using site-directed mutagenesis, in silico docking experiments and crystalized PFOMT the reason behind the broad substrate range catalyzed by the dimeric PFOMT was found to lay in the structure of the N-terminus and a variable loop near the C-terminus. Only small changes in these two regions transformed the broad substrate specificity of the PFOMT into the narrow substrate specificity of a CCoAOMT.
   enzyme: myricetin O-methyltransferase [Catharanthus roseus], encoded by CrOMT2; evidence: PMID 12482447. Note: The enzyme catalyzing the 3'- and 5'-methylation of the B-ring in myricetin to form syringetin via laricitrin has been isolated from cell suspension cultures of Catharanthus roseus. The molecular function was confirmed through recombinant expression of the enzyme in E. coli. The enzyme, i.e. myricetin O-methyltransferase catalyzed two successive O-methylations of the same substrate, which is not commonly found among methyltransferases. Beside myricetin its dihydro-derivative dihydromyricetin was also accepted as substrate and successively O-methylated at the 3'-and 5'-position.
   enzyme: laricitrin 5'-O-methyltransferase [Oryza sativa], encoded by ROMT-15; evidence: PMID 16412485, 17943312. Note: The ROMT-15 gene was one of 19 genes an O-methyltransferase (OMT) domain found in the rice genome. It was one of only two class I OMTs, which resemble EC 2.1.1.104, caffeoyl-CoA O-methyltransferase. Real-time PCR showed that the gene was expressed in stem and roots more than in other tissues. The gene was later cloned with as a glutathione S-transferase (GST) tag and expressed in Escherichia coli, and the recombinant protein was purified. Assays with potential substrates showed that the enzyme was active with both trans-caffeoyl-CoA and flavonoids. had the highest activity with 7,8-dihydroxyflavone, followed by myricetin, trans-caffeoyl-CoA, luteolin, tricetin, and 5-hydroxyferulate. The enzyme could not utilize the flavanones (2S)-naringenin, (+)-taxifolin and (2S)-eriodictyol, the flavone apigenin, and the flavonol kaempferol, suggesting that 2,3-double bond and hydroxyl groups at positions 3' and 4' are both required for catalytic activity. When acting on most flavonoids, the enzyme catalyzed a 3'-hydroxylation. However, after acting on tricetin and on myricetin, forming selgin and laricitrin, respectively, the enzyme catalyzed the 5'-hydroxylation of the prduct, forming tricin and syringetin, respectively. This activity is known as EC 2.1.1.175, tricin synthase. Unlike the wheat enzyme EC 2.1.1.169, tricetin 3′,4′,5′-O-trimethyltransferase, the enzyme did not catalyze a third hydroxylation reaction on tricin. The activity of the enzyme is metal-dependent, and Mg2+ is the best cation for catalytic activity, followed by Co2+ and Mn2+.
   enzyme: laricitrin 5'-O-methyltransferase [Solanum habrochaites], encoded by MOMT1; evidence: PMID 21343428. Note: Utilizing a bioinformatics approach by screening a trichome EST library from secreting and storage glands of Solanum habrochaites a flavonol 3'/5'-methyltransferase (MOMT1) was identified and biochemically characterized. The cDNA encoding the flavonol 3'/5'-methyltransferase was expressed in Escherichia coli, purified to near homogeneity and its catalytic data obtained in assays with a collection of non-methylated and partially methylated flavonols. MOMT1 was able to methylate the 3'-position of myricetin to form laricitrin and further methylate the 5'-position of laricitrin yielding syringetin. In addition MOMT1 from Solanum habrochaites catalyzed the 3'-position of quercetin forming isorhamnetin, 3-O-methylquercetin to generate 3,3'-dimethylquercetin and rhamnetin yielding 7,3'-dimethylquercetin. However, MOMT1 did not methylate kaempferol or derivatives thereof confirming the classification as 3'/5'-methyltransferase. The flavonol 3'/5'-methyltransferase was active without Mg2+ or Mn2+. MOMT1 was only found in trichomes of Solanum habrochaites and was 3 to 12 fold higher expressed in secreting glands (type 1/4 glands) than in storage glands (type 6 glands).

Genes (11): AJ011862, Zm00001d017077, POPTR_0006s03180, Ht1, CYP75B1, G-27147, ROMT-9, CrOMT2, ROMT-15, MOMT1, OMT1

The pathway described above is: syringetin biosynthesis

Identifier: PWY-5391
Pathway class: Flavonol Biosynthesis
Part of: superpathway of flavones and derivatives biosynthesis
Linked pathways: (+)-dihydrokaempferol -> flavonol biosynthesis
Expected taxonomic range: Spermatophyta
References: PMID 1367884, 10856635, 14690384, 15806302, 17002441, 9251891, 3128399, 10476065, 10504566, 10567704, 16556978, 12620339, 12782296, 12482447

Summary:
General background: The 3',5'-methylated flavonol syringetin and its precursor myricetin has been found throughout the plant kingdom (e.g. [PMID 1367884] [PMID 10856635] [PMID 14690384] [PMID 15806302] but as for many other flavonoids the glycosylated derivatives occur more frequently than their aglycons. The occurrence of laricitrin, the 3'-monomethylated derivative of myricetin and direct precursor for syringetin has been verified during metabolic profiling in plants [PMID 17002441]. That demonstrates the existence of that compound (and its glucosides) on its own, indicating that laricitrin is not merely a transient intermediate of the pathway as assumed earlier. The pharmaceutical importance for human health has been demonstrated for many flavonols (for example pinobanksin biosynthesis, kaempferol glycoside biosynthesis (Arabidopsis), rutin biosynthesis). Similar reports exist with regard to myricetin and its methylated derivatives. The therapeutic potential of these compounds are considerable, as antioxidants as well as their use as anti-inflammatory, antiartherosclerotic and antithrombotic agents that have been revealed in related animal research (reviewed by [PMID 9251891]). Moreover, myricetin was found to reduce the danger of skin cancer, indicating its usefulness as an anticarcinogen [PMID 3128399]. About the pathway: The enzymatic step(s) representing the entry towards the biosynthetic route of syringetin are catalyzed by enzymes that form the intermediate dihydromyricetin. That is the first flavonol bearing three hydroxyl groups on the flavonoid B-ring. Dihydromyricetin is the branch point flavonol that is central to both the formation of syringetin and the biosynthesis of corresponding anthocyanins such as delphinidin (see anthocyanin biosynthesis (delphinidin 3-O-glucoside)) and derivatives thereof (e.g. petunidin, hirsutin, ternatin). The enzymes catalyzing the formation of dihydromyrecetin are cytochrome P450 dependent monooxygenases that either introduce two hydroxyl groups to dihydrokaempferol (flavonoid 3',5'-hydroxylases)(e.g. [PMID 10476065]) or form that compound using the successive interconnection of flavonoid 3'-hydroxylase (e.g. [PMID 10504566]) and flavonoid 3',5'-hydroxylase (e.g. [PMID 10567704]) via dihydroquercetin. The 2-oxoglutarate dependent flavonol synthase catalyzing the formation of flavonols from dihydroflavonols (EC 1.14.11.23) have been found in several plants [PMID 16556978] [PMID 12620339] [PMID 12782296] however the specific conversion of dihyromyricetin to myricetin remains to be corroborated. The final step in the pathway, the 3'- and 5'-O-methylation forming laricitrin and syringetin, respectively is carried out by a unique O-methyltransferase (CrOMT2) that catalyzes two consecutive methylation steps on the same substrate. It was demonstrated that dihydromyricetin was also a suitable substrate for this enzyme. The methylation pattern corresponds to the glycosides and anthocyanins found in Catharanthus roseus which supports the involvement of CrOMT2 in their biosynthesis [PMID 12482447].
